HOXB9 (homeobox B9)
Signalling relations curated in SPIKE. Organism: Homo sapiens.

Interacts with: SAT1 (IP) [PMID 16189514]; MDFI (IP) [PMID 16189514, 16713569]; RBPMS (IP) [PMID 16189514, 16713569]; KRTAP4-12 (IP) [PMID 16189514, 16713569]